L-threonine biosynthesis

Organism: Arabidopsis thaliana
Source: AraCyc 15.0

Reaction steps:
1. L-homoserine + ATP => H+ + O-phospho-L-homoserine + ADP (EC 2.7.1.39; HOMOSERKIN-RXN)
   enzyme: homoserine kinase, encoded by AT4G35295.1; evidence: computational
   enzyme: homoserine kinase, encoded by HSK (AT2G17265.1); prosthetic groups: Mg2+, K+; located in chloroplast; evidence: computational, experimental, PMID 15703056, 10562426. Note: The enzyme has substrate specificity for L-homoserine. D-homoserine, L- and D-serine cannot be used as substrates. The Km for homoserine is 0.40 mM. The Km for ATP is 0.32 mM.   This enzyme has a broad pH optimum between 7 and 9.  The enzyme activity increases with temperature up to 47 oC.  K+ and Mg 2+are required for the enzyme activity. The maximum enzyme activity is attained with K+ between 20 and 40 mM. The enzyme activity is 20 times higher with 3mM Mg2+ than without Mg.  The enzyme is not feedback inhibited by lysine, threonine or methionine.
2. O-phospho-L-homoserine + H2O => phosphate + L-threonine (EC 4.2.3.1; THRESYN-RXN)
   enzyme: threonine synthase, encoded by AT1G72810.1; evidence: computational
   enzyme: threonine synthase, encoded by MTO2 (AT4G29840.1); evidence: experimental, PMID 9748328

Genes (4): AT4G35295, HSK, AT1G72810, MTO2

Identifier: HOMOSER-THRESYN-PWY
Pathway class: L-threonine Biosynthesis
Part of: superpathway of L-isoleucine biosynthesis I; superpathway of L-threonine biosynthesis; superpathway of L-lysine, L-threonine and L-methionine biosynthesis II
Linked pathways: L-homoserine -> L-homoserine biosynthesis
Evidence: author statement, experimental
References: PMID 15703056, 9748328, 16319072, 10562426

Summary:
General Background:

The amino-acid L-aspartate is central to the synthesis of several other amino-acids (see superpathway of L-lysine, L-threonine and L-methionine biosynthesis II), amongst those is L-threonine. Although the pathway presented here starts from L-homoserine, the branch point in aspartate metabolism leading to threonine is O-phospho-L-homoserine. The conversion of L-homoserine into L-threonine involves two enzymes: homoserine kinase and threonine synthase. Both of these steps are catalyzed in the chloroplast.
